OR6B1 (Homo sapiens): relations recorded in Comparative Toxicogenomics Database
Pathway Commons computed the links between genes from records about chemicals. Many just mean that two genes share a chemical or a treatment in the cited papers.

OR6B1 is affected by CGP 52608 [PMID 28238834]; benzo[a]pyrene [PMID 27901495]; crocidolite asbestos [PMID 17331233].
OR6B1 is in a complex with RORA.